Rest (MGI:MGI:104897)
Organism: Mus musculus
Type: Gene Ontology causal activity model

Annotated activities:
- Rest has DNA binding [PMID 15240883]
- Rest has RNA polymerase II core promoter sequence-specific DNA binding [PMID 29024663]
- Rest has chromatin binding; input Pck1 [PMID 22780989]
- Rest has chromatin binding; input Syn1 [PMID 16684532]
- Rest acts causally upstream of or within negative regulation of DNA-templated transcription [PMID 15240883]
- Rest acts causally upstream of or within negative regulation of neurogenesis [PMID 17403776]
- Rest acts causally upstream of or within hematopoietic progenitor cell differentiation [PMID 24029230]
- Rest acts causally upstream of or within cellular response to stress [PMID 29024663]
- Rest acts causally upstream of or within regulation of gene expression [PMID 29024663]
- Rest has protein binding; input Rcor2 [PMID 10734093]
- Rest has protein binding; input Chd8; occurs in brain [PMID 27602517]